A KEGG ortholog group

[Reactions catalysed]
  CMP + H2O <=> Cytidine + Orthophosphate (R00511)
  UMP + H2O <=> Uridine + Orthophosphate (R00963)
  dTMP + H2O <=> Thymidine + Orthophosphate (R01569)
  dCMP + H2O <=> Deoxycytidine + Orthophosphate (R01664)
  dUMP + H2O <=> Deoxyuridine + Orthophosphate (R02102)

[Pathways]
  Pyrimidine metabolism (map00240)
  Metabolic pathways (map01100)
  Nucleotide metabolism (map01232)

The ortholog described above: pyrimidine 5'-nucleotidase
KEGG ortholog K08723
Symbol: yjjG
EC: 3.1.3.-

[Genes in model organisms]
  Escherichia coli K-12 MG1655: yjjG

[Cross-references]
  COG: COG1011

[References]
  Proudfoot M et al. General enzymatic screens identify three new nucleotidases in Escherichia coli. Biochemical characterization of SurE, YfbR, and YjjG. J Biol Chem 279:54687-94 (2004) PMID:15489502 [E.coli]
  Weiss B. YjjG, a dUMP phosphatase, is critical for thymine utilization by Escherichia coli K-12. J Bacteriol 189:2186-9 (2007) doi:10.1128/JB.01645-06
